Organism: Homo sapiens
Source: miRTarBase
Content: experimentally tested microRNA to target interactions; genes are those of the organism named

Weak evidence from HITS-CLIP, PMID 19536157 (35):
HSD11B1L, DMRTB1, LMTK2, TMEM178B, SACK1F, SRD5A1, PPP1R3E, KLF2, KIFC3, ASCL5, KLHL11, TLCD2, GTF2F2, HRNR, TENM4, WNT4, HACD4, ZNF490, FAM13B, UNC13A, PIGQ, RNF150, BTBD9, LRATD1, PNMA3,
IL5, FAM107A, BTNL9, GRAMD1B, SOX9, MMP2, RNF187, SIT1, VDR, CLMN

Weak evidence from HITS-CLIP, PMID 23313552 (1):
ENTREP3

Weak evidence from HITS-CLIP, PMID 23824327 (142):
ZBTB26, ADD1, ZNF664, PKD1, FCRL4, SLC43A2, SLC22A6, DNASE1L3, ZNF629, ATXN7L3, FAM221B, RAB13, MYOCD, MYO5A, NODAL, SRSF7, UBE2Z, GBX2, MYO10, ZNF48, TRPC4AP, NCS1, BUD23, SEC63, SOX17,
DIP2C, LSAMP, SNAI2, MT1A, BCL9L, WASF2, DUSP4, HOXA13, CMKLR1, TENM3, ZSCAN16, SLC25A32, ITPKB, CA8, MICALL1, ATP2B3, DCAF7, RRP1B, HAPSTR1, XIAP, PHF3, C2CD2, GRIK3, GRIN2B, VN1R1,
FER, SERPINA4, AKAP13, DYM, GLO1, PHF21B, EXTL3, SLC6A4, CENPN, SLC38A5, ZNF831, SAMD12, BMPR1B, GORASP1, ARPC2, DDR2, MSX2, TNFRSF13C, EXOC7, SMARCE1, HSPA2, SYNGR1, WDR3, SMYD4, ZCCHC8,
SPAG16, ARID3A, AGPAT4, TNFSF15, DCTN5, CD226, CDH8, SLIT1, CERT1, GABRG2, SH3PXD2A, LRIG1, CD84, FBXO42, ARRDC3, PEA15, MRM3, ZWILCH, CASTOR2, TAFAZZIN, NLRP9, SLX4, HMGB1, S1PR1, IKBKE-AS1,
NDUFB5, STXBP5L, SP1, ZNF652, PRX, UFM1, SVOP, OXSR1, F2RL3, SNW1, TBC1D16, ADRA2B, SIGLEC10, SPTA1, CILP2, TMEM132C, CELSR3, QTRT1, THEM4, RCAN1, DEPP1, BIRC5, C1orf210, CAV1, SND1,
AREL1, CRB2, APOL6, CCDC85C, ATP6AP1L, KCNJ6, CHRFAM7A, SLC25A4, FADS1, PRR15, ZBTB20, GRID1, LRRC47, BAHD1, SMAD6, SSTR3, LINC00598

Weak evidence from HITS-CLIP, PMID 24906430 (1):
TNS1

Weak evidence from HITS-CLIP, PMID 27418678 (1):
RTTN

Weak evidence from HITS-CLIP, PMID 28735896 (3):
- CFAP20 (cilia and flagella associated protein 20)
- DR1 (down-regulator of transcription 1)
- ZFP36L2 (ZFP36 like 2 zinc finger CCCH-type)

Weak evidence from PAR-CLIP, PMID 20371350 (6):
- GATAD2B (GATA zinc finger domain containing 2B)
- HCFC1 (host cell factor C1)
- JAML (junction adhesion molecule like)
- MSL2 (MSL complex subunit 2)
- NRBF2 (nuclear receptor binding factor 2)
- ZNF468 (zinc finger protein 468)

Weak evidence from PAR-CLIP, PMID 21572407 (2):
MAP2K4 STK11IP

Weak evidence from PAR-CLIP, PMID 22012620 (11):
AMOTL1, B3GAT2, CSGALNACT1, GTPBP10, MFN2, MID1, MTARC1, NRL, PLGRKT, TBL1XR1, TXLNG

Weak evidence from PAR-CLIP, PMID 22100165 (1):
UQCC6

Weak evidence from PAR-CLIP, PMID 22291592 (2):
ARF6 SLC12A7

Weak evidence from PAR-CLIP, PMID 23446348 (6):
KCNJ4, NSD1, TMEM151B, NSFL1C, PPM1A, TXNIP

Weak evidence from PAR-CLIP, PMID 23592263 (10):
- ATL3 (atlastin GTPase 3)
- CAMK4 (calcium/calmodulin dependent protein kinase IV)
- ENDOD1 (endonuclease domain containing 1)
- FAM13C (family with sequence similarity 13 member C)
- HMOX1 (heme oxygenase 1)
- MAPK1 (mitogen-activated protein kinase 1)
- MKNK2 (MAPK interacting serine/threonine kinase 2)
- PLCXD3 (phosphatidylinositol specific phospholipase C X domain containing 3)
- PTCD3 (pentatricopeptide repeat domain 3)
- TMTC1 (transmembrane O-mannosyltransferase targeting cadherins 1)

Weak evidence from PAR-CLIP, PMID 23708386 (2):
- HOXC8 (homeobox C8)
- SH3PXD2B (SH3 and PX domains 2B)

Weak evidence from PAR-CLIP, PMID 24398324 (2):
CCND1, MAT2A

Weak evidence from PAR-CLIP, PMID 26701625 (3):
- C2CD4C (C2 calcium dependent domain containing 4C)
- RGP1 (RGP1 partner of RAB6A GEF complex)
- VASH1 (vasohibin 1)

Weak evidence from PAR-CLIP, PMID 27292025 (4):
- ELFN2 (extracellular leucine rich repeat and fibronectin type III domain containing 2)
- EPHA6 (EPH receptor A6)
- JPT2 (Jupiter microtubule associated homolog 2)
- UBQLN4 (ubiquilin 4)

microRNA: hsa-miR-6792-3p
